Reaction: UDP-kanosamine <=> Kanosamine
KEGG reaction R06587

Equation
UDP-kanosamine <=> Kanosamine

Compounds
* UDP-kanosamine (C12211, C15H25N3O16P2)
* Kanosamine (C12212, C6H13NO5)

Substrate-product pairs
* UDP-kanosamine / Kanosamine (RC00078)

Pathways
* Biosynthesis of ansamycins (map01051)
* Biosynthesis of secondary metabolites (map01110)

Orthologs
* AHBA synthesis associated protein (rifM, asm45, K16017)

Comment
* RifM, Asm45
